A human disease entry

Genes:
(HYPT1) APCDD1 (APC down-regulated 1)
(HYPT2) CDSN (corneodesmosin)
(HYPT3) KRT74 (keratin 74)
(HYPT4/MUHH1) HRURF (HR upstream open reading frame)
(HYPT5/MUHH2) EPS8L3 (EPS8 signaling adaptor L3)
(HYPT6/LAH1) DSG4 (desmoglein 4)
(HYPT7/LAH2) LIPH (lipase H)
(HYPT8/LAH3) LPAR6 (lysophosphatidic acid receptor 6)
(HYPT11) SNRPE (small nuclear ribonucleoprotein polypeptide E)
(HYPT12) RPL21 (ribosomal protein L21)
(HYPT13) KRT71 (keratin 71)
(HYPT14) LSS (lanosterol synthase)
(HYPT15) C3orf52 (chromosome 3 open reading frame 52)
(HYPT16) ADAM17 (ADAM metallopeptidase domain 17)

Networks:
NOTCH signaling (nt06511)
Spliceosome (nt06547)

This disease is Hypotrichosis.
KEGG disease H00786
Category: Skin disease

Hypotrichosis (HYPT) is a non-syndromic hair loss that includes hereditary hypotrichosis simplex (HHS), localized autosomal recessive hypotrichosis (LAH), and Marie-Unna hereditary hypotrichosis (MUHH). HHS is a rare autosomal dominant form that affects men and women equally. It is characterized by progressing hair loss from childhood, culminating in an almost complete loss of scalp hair by the third decade.

Subgroups:
Hereditary hypotrichosis simplex (HHS)
Localized autosomal recessive hypotrichosis
Marie-Unna hereditary hypotrichosis

Classification:
Human diseases in ICD-11 classification > 14 Diseases of the skin > Genetic or developmental disorders affecting the skin > EC21  Genetic defects of hair or hair growth
Pathway-based classification of diseases > Replication, repair and transcription > nt06547  Spliceosome
Pathway-based classification of diseases > Signal transduction > nt06511  NOTCH signaling

Cross-references:
ICD-11: EC21.2
MeSH: D007039
OMIM: 605389 146520 613981 615059 615885 615896 618275 620177 621490

References:
Vazquez MR et al. Hereditary hypotrichosis simplex of the scalp. Pediatr Dermatol 19:148-50 (2002) doi:10.1046/j.1525-1470.2002.00043.x
Shimomura Y et al. APCDD1 is a novel Wnt inhibitor mutated in hereditary hypotrichosis simplex. Nature 464:1043-7 (2010) PMID:20393562 [HYPT1]
Betz RC et al. A gene for hypotrichosis simplex of the scalp maps to chromosome 6p21.3. Am J Hum Genet 66:1979-83 (2000) PMID:10793007 [HYPT2]
Wasif N et al. Novel mutations in the keratin-74 (KRT74) gene underlie autosomal dominant woolly hair/hypotrichosis in Pakistani families. Hum Genet 129:419-24 (2011) PMID:21188418 [HYPT3]
Wen Y et al. Loss-of-function mutations of an inhibitory upstream ORF in the human hairless transcript cause Marie Unna hereditary hypotrichosis. Nat Genet 41:228-33 (2009) PMID:19122663 [HYPT4]
Zhang X et al. Exome sequencing identified a missense mutation of EPS8L3 in Marie Unna hereditary hypotrichosis. J Med Genet 49:727-30 (2012) PMID:23099647 [HYPT5]
Kljuic A et al. Desmoglein 4 in hair follicle differentiation and epidermal adhesion: evidence from inherited hypotrichosis and acquired pemphigus vulgaris. Cell 113:249-60 (2003) PMID:12705872 [HYPT6]
Kazantseva A et al. Human hair growth deficiency is linked to a genetic defect in the phospholipase gene LIPH. Science 314:982-5 (2006) PMID:17095700 [HYPT7]
Shimomura Y et al. Disruption of P2RY5, an orphan G protein-coupled receptor, underlies autosomal recessive woolly hair. Nat Genet 40:335-9 (2008) PMID:18297072 [HYPT8]
Pasternack SM et al. Mutations in SNRPE, which encodes a core protein of the spliceosome, cause autosomal-dominant hypotrichosis simplex. Am J Hum Genet 92:81-7 (2013) PMID:23246290 [HYPT11]
Zhou C et al. Mutation in ribosomal protein L21 underlies hereditary hypotrichosis simplex. Hum Mutat 32:710-4 (2011) PMID:21412954 [HYPT12]
Fujimoto A et al. A missense mutation within the helix initiation motif of the keratin K71 gene underlies autosomal dominant woolly hair/hypotrichosis. J Invest Dermatol 132:2342-9 (2012) PMID:22592156 [HYPT13]
Romano MT et al. Bi-allelic Mutations in LSS, Encoding Lanosterol Synthase, Cause Autosomal-Recessive Hypotrichosis Simplex. Am J Hum Genet 103:777-785 (2018) PMID:30401459 [HYPT14]
Malki L et al. Loss-of-function variants in C3ORF52 result in localized autosomal recessive hypotrichosis. Genet Med 22:1227-1234 (2020) PMID:32336749 [HYPT15]
Wang X et al. ADAM17 variant causes hair loss via ubiquitin ligase TRIM47-mediated degradation. JCI Insight 9:177588 (2024) PMID:38771644 [HYPT16]
